Reaction: S-adenosyl-L-homocysteine (MNXM1102167) + H(+) (MNXM1) + Phosphatidyl-N-dimethylethanolamine (MNXM739989) = S-adenosyl-L-methionine (MNXM1363767) + Phosphatidyl-N-methylethanolamine (MNXM741387)
Mass and charge balanced.
Compounds:
- S-adenosyl-L-homocysteine (MNXM1102167; chebi:57856), C14H20N6O5S, charge 0, SMILES NC1=NC=NC2=C1N=CN2[C@@H]1O[C@H](CSCC[C@H]([NH3+])C(=O)[O-])[C@@H](O)[C@H]1O
- H(+) (MNXM1; mnx:PROTON), H, charge 1, SMILES [H+]
- Phosphatidyl-N-dimethylethanolamine (MNXM739989; biggM:C04308), C9H16NO8P*2, charge 0, SMILES [*]C(=O)OCC(COP(=O)(O)OCCN(C)C)OC([*])=O
- S-adenosyl-L-methionine (MNXM1363767; chebi:59789), C15H23N6O5S, charge 1, SMILES C[S+](CC[C@H]([NH3+])C(=O)[O-])C[C@H]1O[C@@H](N2C=NC3=C2N=CN=C3N)[C@H](O)[C@@H]1O
- Phosphatidyl-N-methylethanolamine (MNXM741387; biggM:C01241), C8H14NO8P*2, charge 0, SMILES [*]C(=O)OCC(COP(=O)(O)OCCNC)OC([*])=O

The same reaction in each source database:
- BiGG: S-Adenosyl-L-homocysteine + 2 H+ + Phosphatidyl-N-dimethylethanolamine = S-Adenosyl-L-methionine + Phosphatidyl-N-methylethanolamine
- BiGG: 2 H+ + S-Adenosyl-L-homocysteine + Phosphatidyl-N-dimethylethanolamine = S-Adenosyl-L-methionine + Phosphatidyl-N-methylethanolamine

Names: RE0066; phosphoethanolamine N-methyltransferase; methylene-fatty-acyl-phospholipid synthase; phosphatidyl-N-methylethanolamine N-methyltransferase
EC numbers: 2.1.1.103 (phosphoethanolamine N-methyltransferase); 2.1.1.16 (methylene-fatty-acyl-phospholipid synthase); 2.1.1.71 (phosphatidyl-N-methylethanolamine N-methyltransferase)
Source identifiers: BiGG RE0066C, BiGG RE0066M, BiGG RE0066R
MetaNetX MNXR146259
